Candidate Homo sapiens genes, from OCR of the figure and alias matching: GCLM, NQO1, GCLC

Caption: Schematic representation a proposed pathway for hispidin-induced Nrf2/ARE-mediated cytoprotective proteins. Up-regulation of Nrf2 target genes such as HO-1 explains the protective effects against H2O2-induced oxidative stress in ARPE-19 cells. ARE: Antioxidant response elements; sMaf: Small Maf (musculoaponeurotic fibrosarcoma).
Paper: The Protective Effect of Hispidin against Hydrogen Peroxide-Induced Oxidative Stress in ARPE-19 Cells via Nrf2 Signaling Pathway. Sung-Ying Huang, et al. Biomolecules. 2019 Aug;9(8):380. PMC6724002, Figure 6
Pathway figure: Schematic representation a proposed pathway for hispidin-induced Nrf2/ARE-mediated cytoprotective proteins
